MNXR169164: reaction in the MetaNetX namespace

Reaction: oxidized [electron-transfer flavoprotein] (MNXM1090203) + nonanoyl-CoA (MNXM1104669) = reduced [electron-transfer flavoprotein] (MNXM1090204) + (2E)-nonenoyl-CoA (MNXM1101923)
Not balanced or not checked.
Compounds:
- oxidized [electron-transfer flavoprotein] (MNXM1090203; rheaG:10685)
- nonanoyl-CoA (MNXM1104669; chebi:76291), C30H48N7O17P3S, charge -4, SMILES CCCCCCCCC(=O)SCCNC(=O)CCNC(=O)[C@H](O)C(C)(C)COP(=O)([O-])OP(=O)([O-])OC[C@H]1O[C@@H](N2C=NC3=C2N=CN=C3N)[C@H](O)[C@@H]1OP(=O)([O-])[O-]
- reduced [electron-transfer flavoprotein] (MNXM1090204; rheaG:10686)
- (2E)-nonenoyl-CoA (MNXM1101923; chebi:76292), C30H46N7O17P3S, charge -4, SMILES CCCCCC/C=C/C(=O)SCCNC(=O)CCNC(=O)[C@H](O)C(C)(C)COP(=O)([O-])OP(=O)([O-])OC[C@H]1O[C@@H](N2C=NC3=C2N=CN=C3N)[C@H](O)[C@@H]1OP(=O)([O-])[O-]

The same reaction in each source database:
- Rhea 48208: nonanoyl-CoA + oxidized [electron-transfer flavoprotein] + H(+) = (2E)-nonenoyl-CoA + reduced [electron-transfer flavoprotein]
